L-lysine biosynthesis via DAP pathway in Bacteroides thetaiotaomicron (strain ATCC 29148 / DSM 2079 / JCM 5827 / CCUG 10774 / NCTC 10582 / VPI-5482 / E50)

Class: Amino-acid biosynthesis

Sub-pathway: LL-2,6-diaminopimelate from (S)-tetrahydrodipicolinate (aminotransferase route)
Step 1 of 1: LL-diaminopimelate aminotransferase, gene dapL (BT_0547), UniProt Q8AAB8, EC 2.6.1.83
  (2S,6S)-2,6-diaminopimelate + 2-oxoglutarate = (S)-2,3,4,5-tetrahydrodipicolinate + L-glutamate + H2O + H(+) [RHEA:23988]
  Cofactors: pyridoxal 5'-phosphate
  Function: Involved in the synthesis of meso-diaminopimelate (m-DAP or DL-DAP), required for both lysine and peptidoglycan biosynthesis. Catalyzes the direct conversion of tetrahydrodipicolinate to LL-diaminopimelate.
  Evidence for the pathway: by sequence model

Sub-pathway: DL-2,6-diaminopimelate from LL-2,6-diaminopimelate
Step 1 of 1: Diaminopimelate epimerase, gene dapF (BT_0548), UniProt Q8AAB7, EC 5.1.1.7
  (2S,6S)-2,6-diaminopimelate = meso-2,6-diaminopimelate [RHEA:15393]
  Location: Cytoplasm
  Function: Catalyzes the stereoinversion of LL-2,6-diaminopimelate (L,L-DAP) to meso-diaminopimelate (meso-DAP), a precursor of L-lysine and an essential component of the bacterial peptidoglycan.
  Evidence for the pathway: by sequence model

Sub-pathway: L-lysine from DL-2,6-diaminopimelate
Step 1 of 1: Diaminopimelate decarboxylase, gene lysA (BT_1374), UniProt Q8A800, EC 4.1.1.20
  meso-2,6-diaminopimelate + H(+) = L-lysine + CO2 [RHEA:15101]
  Cofactors: pyridoxal 5'-phosphate
  Function: Specifically catalyzes the decarboxylation of meso-diaminopimelate (meso-DAP) to L-lysine.
  Evidence for the pathway: by sequence model
